EC 1.3.5.4, fumarate reductase (menaquinone) (SABIO-RK enzyme)
Other names: succinate:menaquinone oxidoreductase; FRD; menaquinol-fumarate oxidoreductase; succinate dehydrogenase (menaquinone)
Class: Oxidoreductases > Acting on the CH-CH group of donors > With a quinone or related compound as acceptor

Reactions measured:
- Succinate + Acceptor <-> Fumarate + Reduced acceptor